# Bectumomab (USAN/INN)
KEGG drug D03066

Properties:
* Type: Monoclonal antibody

Efficacy:
* Diagnostic, Anti-CD22 antibody

Targets:
* CD22 (SIGLEC2)

Pathways of the targets:
* Cell adhesion molecules (hsa04514)
* B cell receptor signaling pathway (hsa04662)

Classification:
* Target-based classification of drugs > Cell surface molecules and ligands > Cell adhesion molecules: Ig superfamiy > SIGLEC family > CD22 (SIGLEC2)

Comment:
* Diagnosis of non-Hodgkin's lymphoma and detection of AIDS-related lymphoma

Cross-references:
* CAS: 158318-63-9
* PubChem: 17397221
